Pyridoxine 5'-phosphate biosynthesis in Nitrosomonas eutropha (strain DSM 101675 / C91 / Nm57)

Class: Cofactor biosynthesis

Sub-pathway: pyridoxine 5'-phosphate from D-erythrose 4-phosphate
Step 5 of 5: Pyridoxine 5'-phosphate synthase, gene pdxJ (Neut_1776), UniProt Q0AF72, EC 2.6.99.2
  3-amino-2-oxopropyl phosphate + 1-deoxy-D-xylulose 5-phosphate = pyridoxine 5'-phosphate + phosphate + 2 H2O + H(+) [RHEA:15265]
  Location: Cytoplasm
  Function: Catalyzes the complicated ring closure reaction between the two acyclic compounds 1-deoxy-D-xylulose-5-phosphate (DXP) and 3-amino-2-oxopropyl phosphate (1-amino-acetone-3-phosphate or AAP) to form pyridoxine 5'-phosphate (PNP) and inorganic phosphate.
  Evidence for the pathway: by sequence model
